Candidate Homo sapiens genes, from OCR of the figure and alias matching: DROSHA, RAN, DGCR8

Caption: The canonical microRNA biogenesis pathway: from transcription to gene silencing
Paper: Molecular composition of meats: a novel look at microRNAs as functional nutrients. Amiton S de Mello, et al. Anim Front. 2026 Feb;16(1). PMC13070394, F2
Pathway figure: Molecular composition of meats: a novel look at microRNAs as functional nutrients
